Type: protein
Organism: Homo sapiens

Targets:
- [this protein] up-regulates TSHR by binding. PMID 12045258
- [this protein] is a component of TSH (complex). PMID 8196184

Regulator: CGA
Identifier: P01215
Protein name: Glycoprotein hormones alpha chain